Pathway: protein glycosylation
Organism: Mus musculus (Mouse) (part 1 of 6)

Class: Protein modification

Member: Alpha-1,4-N-acetylglucosaminyltransferase, gene A4gnt, UniProt Q14BT6, EC 2.4.1.-
  a beta-D-galactoside + UDP-N-acetyl-alpha-D-glucosamine => an N-acetyl-alpha-D-glucosaminyl-(1->4)-beta-D-galactosyl derivative + UDP + H(+) [RHEA:85983]
  a 3-O-{beta-D-galactosyl-(1->3)-[N-acetyl-beta-D-glucosaminyl-(1->6)]-N-acetyl-alpha-D-galactosaminyl}-L-threonyl-[protein] + UDP-N-acetyl-alpha-D-glucosamine => a 3-O-{alpha-D-GlcNAc-(1->4)-beta-D-Gal-(1->3)-[beta-D-GlcNAc-(1->6)]-alpha-D-GalNAc}-L-threonyl-[protein] + UDP + H(+) [RHEA:86035] PMID:22307328
  a 3-O-{beta-D-Gal-(1->3)-[beta-D-Gal-(1->4)-beta-D-GlcNAc-(1->6)]-alpha-D-GalNAc}-L-threonyl-[protein] + 2 UDP-N-acetyl-alpha-D-glucosamine => a 3-O-{alpha-D-GlcNAc-(1->4)-beta-D-Gal-(1->3)-[alpha-D-GlcNAc-(1->4)-beta-D-Gal-(1->4)-beta-D-GlcNAc-(1->6)]-alpha-D-GalNAc}-L-threonyl-[protein] + 2 UDP + 2 H(+) [RHEA:86039] PMID:22307328
  a 3-O-{beta-D-Gal-(1->3)-[beta-D-Gal-(1->4)-beta-D-GlcNAc-(1->6)]-alpha-D-GalNAc}-L-seryl-[protein] + 2 UDP-N-acetyl-alpha-D-glucosamine => a 3-O-{alpha-D-GlcNAc-(1->4)-beta-D-Gal-(1->3)-[alpha-D-GlcNAc-(1->4)-beta-D-Gal-(1->4)-beta-D-GlcNAc-(1->6)]-alpha-D-GalNAc}-L-seryl-[protein] + 2 UDP + 2 H(+) [RHEA:86043] PMID:22307328
  3-O-{beta-D-galactosyl-(1->3)-[N-acetyl-beta-D-glucosaminyl-(1->6)]-N-acetyl-alpha-D-galactosaminyl}-L-seryl-[protein] + UDP-N-acetyl-alpha-D-glucosamine => a 3-O-{alpha-D-GlcNAc-(1->4)-beta-D-Gal-(1->3)-[beta-D-GlcNAc-(1->6)]-alpha-D-GalNAc}-L-seryl-[protein] + UDP + H(+) [RHEA:86059] PMID:22307328
  Location: Golgi apparatus membrane; Single-pass type II membrane protein
  Evidence for the pathway: experimental (PMID:22307328)
Member: Histo-blood group ABO system transferase, gene Abo, UniProt P38649, EC 2.4.1.40, 2.4.1.37
  an alpha-L-fucosyl-(1->2)-beta-D-galactosyl derivative + UDP-N-acetyl-alpha-D-galactosamine = an N-acetyl-alpha-D-galactosaminyl-(1->3)-[alpha-L-fucosyl-(1->2)]-beta-D-galactosyl derivative + UDP + H(+) [RHEA:19021] PMID:11278752
  an alpha-L-fucosyl-(1->2)-beta-D-galactosyl derivative + UDP-alpha-D-galactose = an alpha-D-galactosyl-(1->3)-[alpha-L-fucosyl-(1->2)]-beta-D-galactosyl derivative + UDP + H(+) [RHEA:14349] PMID:11278752
  Cofactors: Mn(2+)
  Location: Golgi apparatus, Golgi stack membrane; Single-pass type II membrane protein. Secreted
  Evidence for the pathway: by similarity
Member: Chitobiosyldiphosphodolichol beta-mannosyltransferase, gene Alg1, UniProt Q921Q3, EC 2.4.1.142
  an N,N'-diacetylchitobiosyl-diphospho-di-trans,poly-cis-dolichol + GDP-alpha-D-mannose => a beta-D-Man-(1->4)-beta-D-GlcNAc-(1->4)-alpha-D-GlcNAc-diphospho-di-trans,poly-cis-dolichol + GDP + H(+) [RHEA:13865]
  Location: Endoplasmic reticulum membrane; Single-pass membrane protein
  Function: Mannosyltransferase that operates in the biosynthetic pathway of dolichol-linked oligosaccharides, the glycan precursors employed in protein asparagine (N)-glycosylation. The assembly of dolichol-linked oligosaccharides begins on the cytosolic side of the endoplasmic reticulum membrane and finishes in its lumen. The sequential addition of sugars to dolichol pyrophosphate produces dolichol-linked oligosaccharides containing fourteen sugars, including two GlcNAcs, nine mannoses and three glucoses. Once assembled, the oligosaccharide is transferred from the lipid to nascent proteins by oligosaccharyltransferases. Catalyzes, on the cytoplasmic face of the endoplasmic reticulum, the addition of the first mannose residues to the dolichol-linked oligosaccharide chain, to produce Man1GlcNAc(2)-PP-dolichol core oligosaccharide. Man1GlcNAc(2)-PP-dolichol is a substrate for ALG2, the following enzyme in the biosynthetic pathway.
  Evidence for the pathway: by similarity
Member: Dol-P-Glc:Glc(2)Man(9)GlcNAc(2)-PP-Dol alpha-1,2-glucosyltransferase, gene Alg10b, UniProt Q3UGP8, EC 2.4.1.256
  an alpha-D-Glc-(1->3)-alpha-D-Glc-(1->3)-alpha-D-Man-(1->2)-alpha-D-Man-(1->2)-alpha-D-Man-(1->3)-[alpha-D-Man-(1->2)-alpha-D-Man-(1->3)-[alpha-D-Man-(1->2)-alpha-D-Man-(1->6)]-alpha-D-Man-(1->6)]-beta-D-Man-(1->4)-beta-D-GlcNAc-(1->4)-alpha-D-GlcNAc-diphospho-di-trans,poly-cis-dolichol + a di-trans,poly-cis-dolichyl beta-D-glucosyl phosphate => a alpha-D-Glc-(1->2)-alpha-D-Glc-(1->3)-alpha-D-Glc-(1->3)-alpha-D-Man-(1->2)-alpha-D-Man-(1->2)-alpha-D-Man-(1->3)-[alpha-D-Man-(1->2)-alpha-D-Man-(1->3)-[alpha-D-Man-(1->2)-alpha-D-Man-(1->6)]-alpha-D-Man-(1->6)]-beta-D-Man-(1->4)-beta-D-GlcNAc-(1->4)-alpha-D-GlcNAc-diphospho-di-trans,poly-cis-dolichol + a di-trans,poly-cis-dolichyl phosphate + H(+) [RHEA:29543]
  Location: Endoplasmic reticulum membrane; Multi-pass membrane protein
  Function: Dol-P-Glc:Glc(2)Man(9)GlcNAc(2)-PP-Dol alpha-1,2-glucosyltransferase that operates in the biosynthetic pathway of dolichol-linked oligosaccharides, the glycan precursors employed in protein asparagine (N)-glycosylation. The assembly of dolichol-linked oligosaccharides begins on the cytosolic side of the endoplasmic reticulum membrane and finishes in its lumen. The sequential addition of sugars to dolichol pyrophosphate produces dolichol-linked oligosaccharides containing fourteen sugars, including two GlcNAcs, nine mannoses and three glucoses. Once assembled, the oligosaccharide is transferred from the lipid to nascent proteins by oligosaccharyltransferases. In the lumen of the endoplasmic reticulum, adds the third and last glucose residue from dolichyl phosphate glucose (Dol-P-Glc) onto the lipid-linked oligosaccharide intermediate Glc(2)Man(9)GlcNAc(2)-PP-Dol to produce Glc(3)Man(9)GlcNAc(2)-PP-Dol.
  Evidence for the pathway: by similarity
Member: GDP-Man:Man(3)GlcNAc(2)-PP-Dol alpha-1,2-mannosyltransferase, gene Alg11, UniProt Q3TZM9, EC 2.4.1.131
  an alpha-D-Man-(1->3)-[alpha-D-Man-(1->6)]-beta-D-Man-(1->4)-beta-D-GlcNAc-(1->4)-alpha-D-GlcNAc-diphospho-di-trans,poly-cis-dolichol + 2 GDP-alpha-D-mannose => an alpha-D-Man-(1->2)-alpha-D-Man-(1->2)-alpha-D-Man-(1->3)-[alpha-D-Man-(1->6)]-beta-D-Man-(1->4)-beta-D-GlcNAc-(1->4)-alpha-D-GlcNAc-diphospho-di-trans,poly-cis-dolichol + 2 GDP + 2 H(+) [RHEA:29523]
  Location: Endoplasmic reticulum membrane; Single-pass membrane protein
  Evidence for the pathway: by similarity
Member: Dol-P-Man:Man(7)GlcNAc(2)-PP-Dol alpha-1,6-mannosyltransferase, gene Alg12, UniProt Q8VDB2, EC 2.4.1.260
  an alpha-D-Man-(1->2)-alpha-D-Man-(1->2)-alpha-D-Man-(1->3)-[alpha-D-Man-(1->2)-alpha-D-Man-(1->3)-alpha-D-Man-(1->6)]-beta-D-Man-(1->4)-beta-D-GlcNAc-(1->4)-alpha-D-GlcNAc-diphospho-di-trans,poly-cis-dolichol + a di-trans,poly-cis-dolichyl beta-D-mannosyl phosphate => an alpha-D-Man-(1->2)-alpha-D-Man-(1->2)-alpha-D-Man-(1->3)-[alpha-D-Man-(1->2)-alpha-D-Man-(1->3)-[alpha-D-Man-(1->6)]-alpha-D-Man-(1->6)]-beta-D-Man-(1->4)-beta-D-GlcNAc-(1->4)-alpha-D-GlcNAc-diphospho-di-trans,poly-cis-dolichol + a di-trans,poly-cis-dolichyl phosphate + H(+) [RHEA:29535]
  Location: Endoplasmic reticulum membrane; Multi-pass membrane protein
  Function: Mannosyltransferase that operates in the biosynthetic pathway of dolichol-linked oligosaccharides, the glycan precursors employed in protein asparagine (N)-glycosylation. The assembly of dolichol-linked oligosaccharides begins on the cytosolic side of the endoplasmic reticulum membrane and finishes in its lumen. The sequential addition of sugars to dolichol pyrophosphate produces dolichol-linked oligosaccharides containing fourteen sugars, including two GlcNAcs, nine mannoses and three glucoses. Once assembled, the oligosaccharide is transferred from the lipid to nascent proteins by oligosaccharyltransferases. In the lumen of the endoplasmic reticulum, adds the eighth mannose residue in an alpha-1,6 linkage onto Man(7)GlcNAc(2)-PP-dolichol to produce Man(8)GlcNAc(2)-PP-dolichol.
  Evidence for the pathway: by similarity
Member: Alpha-1,3/1,6-mannosyltransferase ALG2, gene Alg2, UniProt Q9DBE8, EC 2.4.1.132, 2.4.1.257
  a beta-D-Man-(1->4)-beta-D-GlcNAc-(1->4)-alpha-D-GlcNAc-diphospho-di-trans,poly-cis-dolichol + GDP-alpha-D-mannose => an alpha-D-Man-(1->3)-beta-D-Man-(1->4)-beta-D-GlcNAc-(1->4)-alpha-D-GlcNAc-diphospho-di-trans,poly-cis-dolichol + GDP + H(+) [RHEA:29515]
  an alpha-D-Man-(1->3)-beta-D-Man-(1->4)-beta-D-GlcNAc-(1->4)-alpha-D-GlcNAc-diphospho-di-trans,poly-cis-dolichol + GDP-alpha-D-mannose => an alpha-D-Man-(1->3)-[alpha-D-Man-(1->6)]-beta-D-Man-(1->4)-beta-D-GlcNAc-(1->4)-alpha-D-GlcNAc-diphospho-di-trans,poly-cis-dolichol + GDP + H(+) [RHEA:29519]
  a beta-D-Man-(1->4)-beta-D-GlcNAc-(1->4)-alpha-D-GlcNAc-diphospho-di-trans,poly-cis-dolichol + GDP-alpha-D-mannose => an alpha-D-Man-(1->6)-beta-D-Man-(1->4)-beta-D-GlcNAc-(1->4)-alpha-D-GlcNAc-diphospho-di-trans,poly-cis-dolichol + GDP + H(+) [RHEA:79023]
  an alpha-D-Man-(1->6)-beta-D-Man-(1->4)-beta-D-GlcNAc-(1->4)-alpha-D-GlcNAc-diphospho-di-trans,poly-cis-dolichol + GDP-alpha-D-mannose => an alpha-D-Man-(1->3)-[alpha-D-Man-(1->6)]-beta-D-Man-(1->4)-beta-D-GlcNAc-(1->4)-alpha-D-GlcNAc-diphospho-di-trans,poly-cis-dolichol + GDP + H(+) [RHEA:79027]
  Location: Endoplasmic reticulum membrane; Single-pass membrane protein
  Evidence for the pathway: by similarity
Member: Dol-P-Man:Man(5)GlcNAc(2)-PP-Dol alpha-1,3-mannosyltransferase, gene Alg3, UniProt Q8K2A8, EC 2.4.1.258
  an alpha-D-Man-(1->2)-alpha-D-Man-(1->2)-alpha-D-Man-(1->3)-[alpha-D-Man-(1->6)]-beta-D-Man-(1->4)-beta-D-GlcNAc-(1->4)-alpha-D-GlcNAc-diphospho-di-trans,poly-cis-dolichol + a di-trans,poly-cis-dolichyl beta-D-mannosyl phosphate => an alpha-D-Man-(1->2)-alpha-D-Man-(1->2)-alpha-D-Man-(1->3)-[alpha-D-Man-(1->3)-alpha-D-Man-(1->6)]-beta-D-Man-(1->4)-beta-D-GlcNAc-(1->4)-alpha-D-GlcNAc-diphospho-di-trans,poly-cis-dolichol + a di-trans,poly-cis-dolichyl phosphate + H(+) [RHEA:29527]
  Location: Endoplasmic reticulum membrane; Multi-pass membrane protein
  Evidence for the pathway: by similarity
Member: Dolichyl-phosphate beta-glucosyltransferase, gene Alg5, UniProt Q9DB25, EC 2.4.1.117
  a di-trans,poly-cis-dolichyl phosphate + UDP-alpha-D-glucose => a di-trans,poly-cis-dolichyl beta-D-glucosyl phosphate + UDP [RHEA:15401]
  Location: Endoplasmic reticulum membrane; Single-pass membrane protein
  Function: Dolichyl-phosphate beta-glucosyltransferase that operates in the biosynthetic pathway of dolichol-linked oligosaccharides, the glycan precursors employed in protein asparagine (N)-glycosylation. The assembly of dolichol-linked oligosaccharides begins on the cytosolic side of the endoplasmic reticulum membrane and finishes in its lumen. The sequential addition of sugars to dolichol pyrophosphate produces dolichol-linked oligosaccharides containing fourteen sugars, including two GlcNAcs, nine mannoses and three glucoses. Once assembled, the oligosaccharide is transferred from the lipid to nascent proteins by oligosaccharyltransferases. Dolichyl-phosphate beta-glucosyltransferase produces dolichyl beta-D-glucosyl phosphate/Dol-P-Glc, the glucose donor substrate used sequentially by ALG6, ALG8 and ALG10 to add glucose residues on top of the Man(9)GlcNAc(2)-PP-Dol structure. These are the three last steps in the biosynthetic pathway of dolichol-linked oligosaccharides to produce Glc(3)Man(9)GlcNAc(2)-PP-Dol. The enzyme is most probably active on the cytoplasmic side of the endoplasmic reticulum while its product Dol-P-Glc is the substrate for ALG6, ALG8 and ALG11 in the lumen of the endoplasmic reticulum.
  Evidence for the pathway: by similarity
Member: Dolichyl pyrophosphate Man9GlcNAc2 alpha-1,3-glucosyltransferase, gene Alg6, UniProt Q3TAE8, EC 2.4.1.267
  an alpha-D-Man-(1->2)-alpha-D-Man-(1->2)-alpha-D-Man-(1->3)-[alpha-D-Man-(1->2)-alpha-D-Man-(1->3)-[alpha-D-Man-(1->2)-alpha-D-Man-(1->6)]-alpha-D-Man-(1->6)]-beta-D-Man-(1->4)-beta-D-GlcNAc-(1->4)-alpha-D-GlcNAc-diphospho-di-trans,poly-cis-dolichol + a di-trans,poly-cis-dolichyl beta-D-glucosyl phosphate => an alpha-D-Glc-(1->3)-alpha-D-Man-(1->2)-alpha-D-Man-(1->2)-alpha-D-Man-(1->3)-[alpha-D-Man-(1->2)-alpha-D-Man-(1->3)-[alpha-D-Man-(1->2)-alpha-D-Man-(1->6)]-alpha-D-Man-(1->6)]-beta-D-Man-(1->4)-beta-D-GlcNAc-(1->4)-alpha-D-GlcNAc-diphospho-di-trans,poly-cis-dolichol + a di-trans,poly-cis-dolichyl phosphate + H(+) [RHEA:30635]
  Location: Endoplasmic reticulum membrane; Multi-pass membrane protein
  Function: Dolichyl pyrophosphate Man9GlcNAc2 alpha-1,3-glucosyltransferase that operates in the biosynthetic pathway of dolichol-linked oligosaccharides, the glycan precursors employed in protein asparagine (N)-glycosylation. The assembly of dolichol-linked oligosaccharides begins on the cytosolic side of the endoplasmic reticulum membrane and finishes in its lumen. The sequential addition of sugars to dolichol pyrophosphate produces dolichol-linked oligosaccharides containing fourteen sugars, including two GlcNAcs, nine mannoses and three glucoses. Once assembled, the oligosaccharide is transferred from the lipid to nascent proteins by oligosaccharyltransferases. In the lumen of the endoplasmic reticulum, adds the first glucose residue from dolichyl phosphate glucose (Dol-P-Glc) onto the lipid-linked oligosaccharide intermediate Man(9)GlcNAc(2)-PP-Dol to produce Glc(1)Man(9)GlcNAc(2)-PP-Dol. Glc(1)Man(9)GlcNAc(2)-PP-Dol is a substrate for ALG8, the following enzyme in the biosynthetic pathway.
  Evidence for the pathway: by similarity
Member: Dolichyl pyrophosphate Glc1Man9GlcNAc2 alpha-1,3-glucosyltransferase, gene Alg8, UniProt Q6P8H8, EC 2.4.1.265
  an alpha-D-Glc-(1->3)-alpha-D-Man-(1->2)-alpha-D-Man-(1->2)-alpha-D-Man-(1->3)-[alpha-D-Man-(1->2)-alpha-D-Man-(1->3)-[alpha-D-Man-(1->2)-alpha-D-Man-(1->6)]-alpha-D-Man-(1->6)]-beta-D-Man-(1->4)-beta-D-GlcNAc-(1->4)-alpha-D-GlcNAc-diphospho-di-trans,poly-cis-dolichol + a di-trans,poly-cis-dolichyl beta-D-glucosyl phosphate => an alpha-D-Glc-(1->3)-alpha-D-Glc-(1->3)-alpha-D-Man-(1->2)-alpha-D-Man-(1->2)-alpha-D-Man-(1->3)-[alpha-D-Man-(1->2)-alpha-D-Man-(1->3)-[alpha-D-Man-(1->2)-alpha-D-Man-(1->6)]-alpha-D-Man-(1->6)]-beta-D-Man-(1->4)-beta-D-GlcNAc-(1->4)-alpha-D-GlcNAc-diphospho-di-trans,poly-cis-dolichol + a di-trans,poly-cis-dolichyl phosphate + H(+) [RHEA:31307]
  Location: Endoplasmic reticulum membrane; Multi-pass membrane protein
  Function: Dolichyl pyrophosphate Glc1Man9GlcNAc2 alpha-1,3-glucosyltransferase that operates in the biosynthetic pathway of dolichol-linked oligosaccharides, the glycan precursors employed in protein asparagine (N)-glycosylation. The assembly of dolichol-linked oligosaccharides begins on the cytosolic side of the endoplasmic reticulum membrane and finishes in its lumen. The sequential addition of sugars to dolichol pyrophosphate produces dolichol-linked oligosaccharides containing fourteen sugars, including two GlcNAcs, nine mannoses and three glucoses. Once assembled, the oligosaccharide is transferred from the lipid to nascent proteins by oligosaccharyltransferases. In the lumen of the endoplasmic reticulum, adds the second glucose residue from dolichyl phosphate glucose (Dol-P-Glc) onto the lipid-linked oligosaccharide intermediate Glc(1)Man(9)GlcNAc(2)-PP-Dol to produce Glc(2)Man(9)GlcNAc(2)-PP-Dol. Glc(2)Man(9)GlcNAc(2)-PP-Dol is a substrate for ALG10, the following enzyme in the biosynthetic pathway (By similarity). Required for PKD1/Polycystin-1 maturation and localization to the plasma membrane of the primary cilia (PubMed:28375157).
  Evidence for the pathway: by similarity
Member: Alpha-1,2-mannosyltransferase ALG9, gene Alg9, UniProt Q8VDI9, EC 2.4.1.259, 2.4.1.261
  an alpha-D-Man-(1->2)-alpha-D-Man-(1->2)-alpha-D-Man-(1->3)-[alpha-D-Man-(1->3)-alpha-D-Man-(1->6)]-beta-D-Man-(1->4)-beta-D-GlcNAc-(1->4)-alpha-D-GlcNAc-diphospho-di-trans,poly-cis-dolichol + a di-trans,poly-cis-dolichyl beta-D-mannosyl phosphate => an alpha-D-Man-(1->2)-alpha-D-Man-(1->2)-alpha-D-Man-(1->3)-[alpha-D-Man-(1->2)-alpha-D-Man-(1->3)-alpha-D-Man-(1->6)]-beta-D-Man-(1->4)-beta-D-GlcNAc-(1->4)-alpha-D-GlcNAc-diphospho-di-trans,poly-cis-dolichol + a di-trans,poly-cis-dolichyl phosphate + H(+) [RHEA:29531]
  an alpha-D-Man-(1->2)-alpha-D-Man-(1->2)-alpha-D-Man-(1->3)-[alpha-D-Man-(1->2)-alpha-D-Man-(1->3)-[alpha-D-Man-(1->6)]-alpha-D-Man-(1->6)]-beta-D-Man-(1->4)-beta-D-GlcNAc-(1->4)-alpha-D-GlcNAc-diphospho-di-trans,poly-cis-dolichol + a di-trans,poly-cis-dolichyl beta-D-mannosyl phosphate => an alpha-D-Man-(1->2)-alpha-D-Man-(1->2)-alpha-D-Man-(1->3)-[alpha-D-Man-(1->2)-alpha-D-Man-(1->3)-[alpha-D-Man-(1->2)-alpha-D-Man-(1->6)]-alpha-D-Man-(1->6)]-beta-D-Man-(1->4)-beta-D-GlcNAc-(1->4)-alpha-D-GlcNAc-diphospho-di-trans,poly-cis-dolichol + a di-trans,poly-cis-dolichyl phosphate + H(+) [RHEA:29539]
  Location: Endoplasmic reticulum membrane; Multi-pass membrane protein
  Evidence for the pathway: by similarity
Member: N-acetyllactosaminide beta-1,3-N-acetylglucosaminyltransferase 2, gene B3GNT2, UniProt Q9Z222, EC 2.4.1.149
  a beta-D-galactosyl-(1->4)-N-acetyl-beta-D-glucosaminyl derivative + UDP-N-acetyl-alpha-D-glucosamine = an N-acetyl-beta-D-glucosaminyl-(1->3)-beta-D-galactosyl-(1->4)-N-acetyl-beta-D-glucosaminyl derivative + UDP + H(+) [RHEA:14389] PMID:18826941
  Cofactors: Mn(2+)
  Location: Golgi apparatus membrane; Single-pass type II membrane protein
  Evidence for the pathway: curator inference (PMID:18826941)
Member: UDP-GalNAc:beta-1,3-N-acetylgalactosaminyltransferase 1, gene B3galnt1, UniProt Q920V1, EC 2.4.1.79
  a globoside Gb3Cer (d18:1(4E)) + UDP-N-acetyl-alpha-D-galactosamine => a globoside Gb4Cer (d18:1(4E)) + UDP + H(+) [RHEA:22252]
  Cofactors: Mg(2+)
  Location: Golgi apparatus membrane; Single-pass type II membrane protein
  Function: Transfers N-acetylgalactosamine onto globotriaosylceramide (PubMed:9417047). Plays a critical role in preimplantation stage embryonic development (PubMed:11463849).
Member: UDP-GalNAc:beta-1,3-N-acetylgalactosaminyltransferase 2, gene B3galnt2, UniProt Q8BG28, EC 2.4.1.313
  3-O-(N-acetyl-beta-D-glucosaminyl-(1->4)-alpha-D-mannosyl)-L-threonyl-[protein] + UDP-N-acetyl-alpha-D-galactosamine = 3-O-[beta-D-GalNAc-(1->3)-beta-D-GlcNAc-(1->4)-alpha-D-Man]-L-Thr-[protein] + UDP + H(+) [RHEA:37667]
  Location: Golgi apparatus membrane; Single-pass type II membrane protein. Endoplasmic reticulum
  Function: Beta-1,3-N-acetylgalactosaminyltransferase that synthesizes a unique carbohydrate structure, GalNAc-beta-1-3GlcNAc, on N- and O-glycans. Has no galactose nor galactosaminyl transferase activity toward any acceptor substrate. Involved in alpha-dystroglycan (DAG1) glycosylation: acts coordinately with GTDC2/POMGnT2 to synthesize a GalNAc-beta3-GlcNAc-beta-terminus at the 4-position of protein O-mannose in the biosynthesis of the phosphorylated O-mannosyl trisaccharide (N-acetylgalactosamine-beta-3-N-acetylglucosamine-beta-4-(phosphate-6-)mannose), a carbohydrate structure present in alpha-dystroglycan, which is required for binding laminin G-like domain-containing extracellular proteins with high affinity (By similarity).
Member: Beta-1,3-galactosyltransferase 1, gene B3galt1, UniProt O54904, EC 2.4.1.86
  an N-acetyl-beta-D-glucosaminyl derivative + UDP-alpha-D-galactose => a beta-D-galactosyl-(1->3)-N-acetyl-beta-D-glucosaminyl derivative + UDP + H(+) [RHEA:53432] PMID:9417047
  a beta-D-GlcNAc-(1->3)-beta-D-Gal-(1->4)-beta-D-Glc-(1<->1)-Cer(d18:1(4E)) + UDP-alpha-D-galactose => a beta-D-Gal-(1->3)-beta-D-GlcNAc-(1->3)-beta-D-Gal-(1->4)-beta-D-Glc-(1<->1')-Cer(d18:1(4E)) + UDP + H(+) [RHEA:16045]
  Cofactors: Mn(2+)
  Location: Golgi apparatus membrane; Single-pass type II membrane protein
  Function: Beta-1,3-galactosyltransferase that transfers galactose from UDP-alpha-D-galactose to substrates with a terminal beta-N-acetylglucosamine (beta-GlcNAc) residue. Involved in the biosynthesis of the carbohydrate moieties of glycolipids and glycoproteins.
Member: Beta-1,3-galactosyltransferase 2, gene B3galt2, UniProt O54905, EC 2.4.1.86
  an N-acetyl-beta-D-glucosaminyl derivative + UDP-alpha-D-galactose => a beta-D-galactosyl-(1->3)-N-acetyl-beta-D-glucosaminyl derivative + UDP + H(+) [RHEA:53432] PMID:9417047
  a beta-D-GlcNAc-(1->3)-beta-D-Gal-(1->4)-beta-D-Glc-(1<->1)-Cer(d18:1(4E)) + UDP-alpha-D-galactose => a beta-D-Gal-(1->3)-beta-D-GlcNAc-(1->3)-beta-D-Gal-(1->4)-beta-D-Glc-(1<->1')-Cer(d18:1(4E)) + UDP + H(+) [RHEA:16045]
  a neolactoside IV(3)-beta-GlcNAc-nLc4Cer(d18:1(4E)) + UDP-alpha-D-galactose => a neolactoside IV(3)-beta-[Gal-beta-(1->3)-GlcNAc]-nLc4Cer(d18:1(4E)) + UDP + H(+) [RHEA:41936]
  Cofactors: Mn(2+)
  Location: Golgi apparatus membrane; Single-pass type II membrane protein
  Function: Beta-1,3-galactosyltransferase that transfers galactose from UDP-galactose to substrates with a terminal beta-N-acetylglucosamine (beta-GlcNAc) residue. Can also utilize substrates with a terminal galactose residue, albeit with lower efficiency. Involved in the biosynthesis of the carbohydrate moieties of glycolipids and glycoproteins.
Member: Beta-1,3-galactosyltransferase 4, gene B3galt4, UniProt Q9Z0F0, EC 2.4.1.62
  a ganglioside GM2 (d18:1(4E)) + UDP-alpha-D-galactose => a ganglioside GM1 (d18:1(4E)) + UDP + H(+) [RHEA:16773] PMID:10502288
  a ganglioside GM2 + UDP-alpha-D-galactose => a ganglioside GM1 + UDP + H(+) [RHEA:48280] PMID:10502288
  a ganglioside GD2 (d18:1(4E)) + UDP-alpha-D-galactose => a ganglioside GD1b (d18:1(4E)) + UDP + H(+) [RHEA:47568]
  a ganglioside GA2 (d18:1(4E)) + UDP-alpha-D-galactose => a ganglioside GA1 (d18:1(4E)) + UDP + H(+) [RHEA:41960]
  Location: Golgi apparatus membrane; Single-pass type II membrane protein
  Function: Involved in GM1/GD1B/GA1 ganglioside biosynthesis.
Member: Beta-1,3-galactosyltransferase 5, gene B3galt5, UniProt Q9JI67, EC 2.4.1.-
  a globoside Gb4Cer (d18:1(4E)) + UDP-alpha-D-galactose => a globoside GalGb4Cer (d18:1(4E)) + UDP + H(+) [RHEA:41996]
  Location: Golgi apparatus membrane; Single-pass type II membrane protein
Member: Galactosylgalactosylxylosylprotein 3-beta-glucuronosyltransferase 1, gene B3gat1, UniProt Q9CW73, EC 2.4.1.135
  3-O-(beta-D-galactosyl-(1->3)-beta-D-galactosyl-(1->4)-beta-D-xylosyl)-L-seryl-[protein] + UDP-alpha-D-glucuronate = 3-O-(beta-D-GlcA-(1->3)-beta-D-Gal-(1->3)-beta-D-Gal-(1->4)-beta-D-Xyl)-L-seryl-[protein] + UDP + H(+) [RHEA:24168]
  Cofactors: Mn(2+)
  Location: [Isoform 1]: Golgi apparatus membrane; Single-pass type II membrane protein. Secreted. [Isoform 2]: Golgi apparatus membrane; Single-pass type II membrane protein. Endoplasmic reticulum membrane. Secreted
Member: Galactosylgalactosylxylosylprotein 3-beta-glucuronosyltransferase 2, gene B3gat2, UniProt P59270, EC 2.4.1.135
  3-O-(beta-D-galactosyl-(1->3)-beta-D-galactosyl-(1->4)-beta-D-xylosyl)-L-seryl-[protein] + UDP-alpha-D-glucuronate = 3-O-(beta-D-GlcA-(1->3)-beta-D-Gal-(1->3)-beta-D-Gal-(1->4)-beta-D-Xyl)-L-seryl-[protein] + UDP + H(+) [RHEA:24168]
  Cofactors: Mn(2+)
  Location: Golgi apparatus membrane; Single-pass type II membrane protein
Member: Galactosylgalactosylxylosylprotein 3-beta-glucuronosyltransferase 3, gene B3gat3, UniProt P58158, EC 2.4.1.135
  3-O-(beta-D-galactosyl-(1->3)-beta-D-galactosyl-(1->4)-beta-D-xylosyl)-L-seryl-[protein] + UDP-alpha-D-glucuronate = 3-O-(beta-D-GlcA-(1->3)-beta-D-Gal-(1->3)-beta-D-Gal-(1->4)-beta-D-Xyl)-L-seryl-[protein] + UDP + H(+) [RHEA:24168]
  Cofactors: Mn(2+)
  Location: Golgi apparatus membrane; Single-pass type II membrane protein. Golgi apparatus, cis-Golgi network
Member: Beta-1,3-glucosyltransferase, gene B3glct, UniProt Q8BHT6, EC 2.4.1.-
  3-O-(alpha-L-fucosyl)-L-seryl-[protein] + UDP-alpha-D-glucose => 3-O-(beta-D-glucosyl-(1->3)-alpha-L-fucosyl)-L-seryl-[protein] + UDP + H(+) [RHEA:70543]
  3-O-(alpha-L-fucosyl)-L-threonyl-[protein] + UDP-alpha-D-glucose => 3-O-(beta-D-glucosyl-(1->3)-alpha-L-fucosyl)-L-threonyl-[protein] + UDP + H(+) [RHEA:70547]
  Location: Endoplasmic reticulum membrane; Single-pass type II membrane protein
  Evidence for the pathway: by similarity
Member: N-acetyllactosaminide beta-1,3-N-acetylglucosaminyltransferase 3, gene B3gnt3, UniProt Q5JCS9, EC 2.4.1.149, 2.4.1.146
  a 3-O-{beta-D-galactosyl-(1->3)-[N-acetyl-beta-D-glucosaminyl-(1->6)]-N-acetyl-alpha-D-galactosaminyl}-L-threonyl-[protein] + UDP-N-acetyl-alpha-D-glucosamine = 3-O-{beta-D-GlcNAc-(1->3)-beta-D-Gal-(1->3)-[beta-D-GlcNAc-(1->6)]-alpha-D-GalNAc}-L-threonyl-[protein] + UDP + H(+) [RHEA:56224]
  3-O-{beta-D-galactosyl-(1->3)-[N-acetyl-beta-D-glucosaminyl-(1->6)]-N-acetyl-alpha-D-galactosaminyl}-L-seryl-[protein] + UDP-N-acetyl-alpha-D-glucosamine = 3-O-{beta-D-GlcNAc-(1->3)-beta-D-Gal-(1->3)-[beta-D-GlcNAc-(1->6)]-alpha-D-GalNAc}-L-seryl-[protein] + UDP + H(+) [RHEA:56220]
  a beta-D-galactosyl-(1->4)-N-acetyl-beta-D-glucosaminyl derivative + UDP-N-acetyl-alpha-D-glucosamine = an N-acetyl-beta-D-glucosaminyl-(1->3)-beta-D-galactosyl-(1->4)-N-acetyl-beta-D-glucosaminyl derivative + UDP + H(+) [RHEA:14389]
  Location: Golgi apparatus membrane; Single-pass type II membrane protein
  Function: Beta-1,3-N-acetylglucosaminyltransferase involved in the synthesis of poly-N-acetyllactosamine. Has activity for type 2 oligosaccharides. Also acts as a core1-1,3-N-acetylglucosaminyltransferase (Core1-beta3GlcNAcT) to form the 6-sulfo sialyl Lewis x on extended core1 O-glycans.
Member: N-acetyllactosaminide beta-1,3-N-acetylglucosaminyltransferase 4, gene B3gnt4, UniProt Q1RLK6, EC 2.4.1.149, 2.4.1.-
  a beta-D-galactosyl-(1->4)-N-acetyl-beta-D-glucosaminyl derivative + UDP-N-acetyl-alpha-D-glucosamine = an N-acetyl-beta-D-glucosaminyl-(1->3)-beta-D-galactosyl-(1->4)-N-acetyl-beta-D-glucosaminyl derivative + UDP + H(+) [RHEA:14389]
  Location: Golgi apparatus membrane; Single-pass type II membrane protein
Member: Lactosylceramide 1,3-N-acetyl-beta-D-glucosaminyltransferase, gene B3gnt5, UniProt Q8BGY6, EC 2.4.1.206
  a beta-D-Gal-(1->4)-beta-D-Glc-(1<->1)-Cer(d18:1(4E)) + UDP-N-acetyl-alpha-D-glucosamine => a beta-D-GlcNAc-(1->3)-beta-D-Gal-(1->4)-beta-D-Glc-(1<->1)-Cer(d18:1(4E)) + UDP + H(+) [RHEA:13905] PMID:11384981
  a neolactoside nLc4Cer(d18:1(4E)) + UDP-N-acetyl-alpha-D-glucosamine => a neolactoside IV(3)-beta-GlcNAc-nLc4Cer(d18:1(4E)) + UDP + H(+) [RHEA:23004] PMID:11384981
  Location: Golgi apparatus membrane; Single-pass type II membrane protein
  Function: Beta-1,3-N-acetylglucosaminyltransferase that plays a key role in the synthesis of lacto- or neolacto-series carbohydrate chains on glycolipids, notably by participating in biosynthesis of HNK-1 and Lewis X carbohydrate structures. Has strong activity toward lactosylceramide (LacCer) and neolactotetraosylceramide (nLc(4)Cer; paragloboside), resulting in the synthesis of Lc(3)Cer and neolactopentaosylceramide (nLc(5)Cer), respectively. Plays a central role in regulating neolacto-series glycolipid synthesis during embryonic development.
Member: Acetylgalactosaminyl-O-glycosyl-glycoprotein beta-1,3-N-acetylglucosaminyltransferase, gene B3gnt6, UniProt Q3USF0, EC 2.4.1.147
  a 3-O-[N-acetyl-alpha-D-galactosaminyl]-L-threonyl-[protein] + UDP-N-acetyl-alpha-D-glucosamine = a 3-O-[N-acetyl-beta-D-glucosaminyl-(1->3)-N-acetyl-alpha-D-galactosaminyl]-L-threonyl-[protein] + UDP + H(+) [RHEA:46880]
  a 3-O-[N-acetyl-alpha-D-galactosaminyl]-L-seryl-[protein] + UDP-N-acetyl-alpha-D-glucosamine = 3-O-[N-acetyl-beta-D-glucosaminyl-(1->3)-N-acetyl-alpha-D-galactosaminyl]-L-seryl-[protein] + UDP + H(+) [RHEA:46884]
  Location: Golgi apparatus membrane; Single-pass type II membrane protein
Member: UDP-GlcNAc:betaGal beta-1,3-N-acetylglucosaminyltransferase 7, gene B3gnt7, UniProt Q8K0J2, EC 2.4.1.-
  Location: Golgi apparatus membrane; Single-pass type II membrane protein
  Function: N-acetyl glucosamine (GlcNAc) transferase that catalyzes the transfer of GlcNAc via a beta1->3 linkage from UDP-GlcNAc to the non-reducing terminal galactose (Gal) in the linearly growing chain of N- and O-linked keratan sulfate proteoglycans. Cooperates with B4GALT4 galactosyltransferase and CHST6 and CHST1 sulfotransferases to construct and elongate mono- and disulfated disaccharide units [->3Galbeta1->4(6-sulfoGlcNAcbeta)1->] and [->3(6-sulfoGalbeta)1->4(6-sulfoGlcNAcbeta)1->] within keratan sulfate polymer (By similarity). Involved in biosynthesis of N-linked keratan sulfate proteoglycans in cornea, with an impact on proteoglycan fibril organization and corneal transparency (PubMed:29625490). May play a role in the maintenance of tissue architecture by suppressing cellular motility and invasion (PubMed:12061784).
  Evidence for the pathway: by similarity
Member: N-acetyllactosaminide beta-1,3-N-acetylglucosaminyltransferase 8, gene B3gnt8, UniProt Q8R3I9, EC 2.4.1.149, 2.4.1.-
  a beta-D-galactosyl-(1->4)-N-acetyl-beta-D-glucosaminyl derivative + UDP-N-acetyl-alpha-D-glucosamine = an N-acetyl-beta-D-glucosaminyl-(1->3)-beta-D-galactosyl-(1->4)-N-acetyl-beta-D-glucosaminyl derivative + UDP + H(+) [RHEA:14389] PMID:18826941
  Location: Golgi apparatus membrane; Single-pass type II membrane protein
  Function: Beta-1,3-N-acetylglucosaminyltransferase that functions in the elongation of specific branch structures of multiantennary N-glycans. Has strong activity towards tetraantennary N-glycans and 2,6 triantennary glycans.
  Evidence for the pathway: curator inference (PMID:18826941)
Member: Beta-1,4 N-acetylgalactosaminyltransferase 2, gene B4galnt2, UniProt Q09199, EC 2.4.1.-
  an N-acetyl-alpha-neuraminyl-(2->3)-beta-D-galactosyl derivative + UDP-N-acetyl-alpha-D-galactosamine => an N-acetyl-beta-D-galactosaminyl-(1->4)-[N-acetyl-alpha-neuraminyl-(2->3)]-beta-D-galactosyl derivative + UDP + H(+) [RHEA:81947] PMID:7515051
  a 3-O-{alpha-Neu5Ac-(2->3)-beta-D-Gal-(1->3)-[alpha-Neu5Ac-(2->6)]-alpha-D-GalNAc}-L-seryl-[protein] + UDP-N-acetyl-alpha-D-galactosamine => a 3-O-{[alpha-Neu5Ac-(2->3)]-beta-D-GalNAc-(1->4)-beta-D-Gal-(1->3)-[alpha-Neu5Ac-(2->6)]-alpha-D-GalNAc}-L-seryl-[protein] + UDP + H(+) [RHEA:81955]
  a 3-O-{alpha-Neu5Ac-(2->3)-beta-D-Gal-(1->3)-[alpha-Neu5Ac-(2->6)]-alpha-D-GalNAc}-L-threonyl-[protein] + UDP-N-acetyl-alpha-D-galactosamine => a 3-O-{[alpha-Neu5Ac-(2->3)]-beta-D-GalNAc-(1->4)-beta-D-Gal-(1->3)-[alpha-Neu5Ac-(2->6)]-alpha-D-GalNAc}-L-threonyl-[protein] + UDP + H(+) [RHEA:81971]
  a neolactoside IV(3)-alpha-NeuAc-nLc4Cer + UDP-N-acetyl-alpha-D-galactosamine => a neolactoside IV(4)-GalNAc,IV(3)-alpha-NeuAc-nLc4Cer + UDP + H(+) [RHEA:82011]
  Location: Golgi apparatus, trans-Golgi network membrane; Single-pass type II membrane protein
  Evidence for the pathway: by similarity
